Pathway: tetrahydrofolate interconversion
Organism: Azoarcus olearius

Class: One-carbon metabolism

Member: Bifunctional protein FolD, gene folD (azo1377), UniProt A1K589, EC 1.5.1.5, 3.5.4.9
  (6R)-5,10-methylene-5,6,7,8-tetrahydrofolate + NADP(+) = (6R)-5,10-methenyltetrahydrofolate + NADPH [RHEA:22812]
  (6R)-5,10-methenyltetrahydrofolate + H2O = (6R)-10-formyltetrahydrofolate + H(+) [RHEA:23700]
  Evidence for the pathway: by sequence model
Member: Serine hydroxymethyltransferase, gene glyA (azo2801), UniProt A1K9B2, EC 2.1.2.1
  (6R)-5,10-methylene-5,6,7,8-tetrahydrofolate + glycine + H2O = (6S)-5,6,7,8-tetrahydrofolate + L-serine [RHEA:15481]
  Cofactors: pyridoxal 5'-phosphate
  Location: Cytoplasm
  Function: Catalyzes the reversible interconversion of serine and glycine with tetrahydrofolate (THF) serving as the one-carbon carrier. This reaction serves as the major source of one-carbon groups required for the biosynthesis of purines, thymidylate, methionine, and other important biomolecules. Also exhibits THF-independent aldolase activity toward beta-hydroxyamino acids, producing glycine and aldehydes, via a retro-aldol mechanism.
  Evidence for the pathway: by sequence model
